# NhaR regulon

Organism: Shewanella pealeana ATCC 700345
Source: RegPrecise 3
Regulator type: Transcription factor
Regulation mode: activator
Size: 8 genes in 2 operons
Method: comparative genomics reconstruction; positions are relative to the first gene's start codon

Regulated operons:
Operon ccoH-ccoI-ccoS-SO2357-fnr
  Site: CCTCGTTAACAACGAGG at -115 (score 5.3)
  ccoH (Spea_2218): Cbb3-type cytochrome oxidase assembly protein
  ccoI (Spea_2219): Cbb3-type cytochrome oxidase, copper translocating P-ATPase
  ccoS (Spea_2220): Cbb3-type cytochrome oxidase assembly protein
  SO2357 (Spea_2221): Integral membrane protein
  fnr (Spea_2222): Fumarate and nitrate reduction regulatory protein, Crp family
Operon nhaA-SO1337-nhaR
  Sites: GCTCGTTATTTTCGATG at -292 (score 4.7); CTTCGGATATTCCGACG at -97 (score 4.6)
  nhaA (Spea_1025): Na+/H+ antiporter NhaA
  SO1337 (Spea_1026): hypothetical protein
  nhaR (Spea_1027): Transcriptional activator of sodium-proton antiporter, LysR family

Biological process: Osmotic stress response
Effector: Potassium ion
Regulator family: LysR
Regulator locus tag: Spea_1027
Regulog: NhaR - Shewanellaceae
